kitlgb (ZFIN:ZDB-GENE-070424-2)
Organism: Danio rerio
Type: Gene Ontology causal activity model

Annotated activities:
- kitlgb acts causally upstream of or within hematopoietic stem cell homeostasis [genetic interaction: PMID 27402973]
- kitlgb acts causally upstream of or within embryonic hemopoiesis [mutant phenotype: PMID 29779898]